RHEA:25452: (2E,6E)-farnesyl diphosphate = germacrene A + diphosphate

Left side:
- (2E,6E)-farnesyl diphosphate [2-trans,6-trans-farnesyl diphosphate(3−)]: CHEBI:175763; formula C15H25O7P2, charge -3; SMILES CC(C)=CCC/C(C)=C/CC/C(C)=C/COP(=O)([O-])OP(=O)([O-])[O-]
Right side:
- germacrene A: CHEBI:36517; formula C15H24, charge 0; SMILES C=C(C)C1C/C=C(\C)CC/C=C(\C)CC1
- diphosphate [diphosphate(3−)]: CHEBI:33019; formula HO7P2, charge -3; SMILES O=P([O-])([O-])OP(=O)([O-])O
Reaction SMILES (left to right): CC(C)=CCC/C(C)=C/CC/C(C)=C/COP(=O)([O-])OP(=O)([O-])[O-]>>C=C(C)C1C/C=C(\C)CC/C=C(\C)CC1.O=P([O-])([O-])OP(=O)([O-])O
Status: approved, chemically balanced.
General form of 1 reaction(s):
- (2E,6E)-farnesyl diphosphate = (+)-(R)-germacrene A + diphosphate (RHEA:12516)

Enzymes curated in Swiss-Prot (4 proteins, 4 organisms):
- Lavandula pedunculata subsp. lusitanica (French lavender): GEAS, Germacrene A synthase (T1RRI5; physiological direction left-to-right; experimental; PMID:24943828)
- Lavandula stoechas (Butterfly lavender): GEAS, Germacrene A synthase (T1RRS0; physiological direction left-to-right; experimental; PMID:24943828)
- Lavandula viridis (Green lavender): GEAS, Germacrene A synthase (T1RRJ6; physiological direction left-to-right; experimental; PMID:24943828)
- Solanum habrochaites (Wild tomato) (Lycopersicon hirsutum): TPS15b, Sesquiterpene synthase 15b (G8H5N2; physiological direction left-to-right; experimental; PMID:21818683)

Literature: PMID:21818683, PMID:9442047
